Equation: 4-(hydroxymethyl)-2-furancarboxaldehyde phosphate + L-alanine = [5-(aminomethyl)-3-furyl]methyl phosphate + pyruvate
Left side:
- 4-(hydroxymethyl)-2-furancarboxaldehyde phosphate [4-(phosphooxymethyl)-2-furancarboxaldehyde(2−)]: CHEBI:83407; formula C6H5O6P, charge -2; SMILES O=Cc1cc(COP(=O)([O-])[O-])co1
- L-alanine [L-alanine zwitterion]: CHEBI:57972; formula C3H7NO2, charge 0; SMILES C[C@H]([NH3+])C(=O)[O-]
Right side:
- [5-(aminomethyl)-3-furyl]methyl phosphate [[5-(ammoniomethyl)-3-furyl]methyl phosphate(1−)]: CHEBI:83431; formula C6H9NO5P, charge -1; SMILES [NH3+]Cc1cc(COP(=O)([O-])[O-])co1
- pyruvate: CHEBI:15361; formula C3H3O3, charge -1; SMILES CC(=O)C(=O)[O-]
Reaction SMILES (left to right): [H]C(=O)C1=CC(COP(=O)([O-])[O-])=CO1.C[C@H]([NH3+])C(=O)[O-]>>[NH3+]CC1=CC(COP(=O)([O-])[O-])=CO1.CC(=O)C(=O)[O-]
Status: approved, chemically balanced.

Enzymes curated in Swiss-Prot (1 proteins, 1 organisms):
- Methanocaldococcus jannaschii (strain ATCC 43067 / DSM 2661 / JAL-1 / JCM 10045 / NBRC 100440) (Methanococcus jannaschii): mfnC (Q58097; experimental; PMID:24977328)

Literature: PMID:24977328

Enzyme classification: EC 2.6.1.108, (5-formylfuran-3-yl)methyl phosphate transaminase
Cross-references: MetaCyc RXN-8119; KEGG R11038
Rhea entry RHEA:43564.
